MNXR162158: Phospholipase D (16:0/18:3(9Z,12Z,15Z)) (phosphatidylcholine)

Reaction: 1-hexadecanoyl-2-9,12,15-octadecatrienoyl-sn-glycerol-3-phosphate (MNXM1093528) + choline (MNXM90) = Phosphatidylcholine(16:0/18:3(9Z,12Z,15Z)) (MNXM1093723) + H2O (WATER)
Not balanced or not checked.

The same reaction in each source database:
- BiGG PLDPC_PALM_ALNA_c (Phospholipase D (16:0/18:3(9Z,12Z,15Z)) (phosphatidylcholine)): Choline C5H14NO + H+ + 1-hexadecanoyl-2-9,12,15-octadecatrienoyl-sn-glycerol-3-phosphate = H2O H2O + Phosphatidylcholine(16:0/18:3(9Z,12Z,15Z))
